Regulation of Commissural axon pathfinding by Slit and Robo
Signed pathway graph from Reactome. Organism: Homo sapiens.
Genes (2): ROBO3, SLIT2

- Robo1/Robo2:Robo3A.1 is a complex of UniProt:Q96MS0-1 ROBO3 subunit 21 1386 21-1386, Robo1/ Robo2
- SLIT2 activates or gives rise to (+) SLIT2